microRNA: bta-miR-93
Species: Bos taurus
Database: miRTarBase
Content: experimentally tested microRNA to target interactions; genes are those of the organism named

Repressed targets with strong evidence (1):
- HMGB3 (high mobility group box 3): Luciferase reporter assay (site uucuccucacucugugcacuuug); PMID 23206268, 23221399
